Biotin biosynthesis in Leptospira borgpetersenii serovar Hardjo-bovis (strain JB197)

Class: Cofactor biosynthesis

Sub-pathway: biotin from 7,8-diaminononanoate
Step 1 of 2: ATP-dependent dethiobiotin synthetase BioD, gene bioD (LBJ_1872), UniProt Q04RS7, EC 6.3.3.3
  (7R,8S)-7,8-diammoniononanoate + CO2 + ATP = (4R,5S)-dethiobiotin + ADP + phosphate + 3 H(+) [RHEA:15805]
  Cofactors: Mg(2+)
  Location: Cytoplasm
  Evidence for the pathway: by sequence model
Step 2 of 2: Biotin synthase, gene bioB (LBJ_1870), UniProt Q04RS9, EC 2.8.1.6
  (4R,5S)-dethiobiotin + (sulfur carrier)-SH + 2 reduced [2Fe-2S]-[ferredoxin] + 2 S-adenosyl-L-methionine = (sulfur carrier)-H + biotin + 2 5'-deoxyadenosine + 2 L-methionine + 2 oxidized [2Fe-2S]-[ferredoxin] [RHEA:22060]
  Cofactors: [4Fe-4S] cluster, [2Fe-2S] cluster
  Function: Catalyzes the conversion of dethiobiotin (DTB) to biotin by the insertion of a sulfur atom into dethiobiotin via a radical-based mechanism.
  Evidence for the pathway: by sequence model
